small nucleolar RNA SNORA54
KEGG ortholog K14931
Symbol: SNORA54, ACA54

Functional classification:
  KEGG Orthology (KO) > Brite Hierarchies > Protein families: genetic information processing > Ribosome biogenesis
  KEGG Orthology (KO) > Brite Hierarchies > RNA family > Non-coding RNAs
  Ribosome biogenesis > Related small nucleolar RNAs > Box H/ACA snoRNAs > SnoRNAs involved in processing reactions
  Non-coding RNAs > Small nucleolar RNA

Genes in model organisms:
  Homo sapiens (human): SNORA54
  Mus musculus (house mouse): Gm23297
  Rattus norvegicus (rat): Snora54
  Danio rerio (zebrafish): 137490811

References:
  Chen S et al. SIRT7-dependent deacetylation of the U3-55k protein controls pre-rRNA processing. Nat Commun 7:10734 (2016) PMID:26867678
